APC11 (SGD:S000002166)
GO-CAM causal activity model. Organism: Saccharomyces cerevisiae S288C.

Annotated activities:
- APC11 acts in protein ubiquitination [mutant phenotype: PMID 16481473]
- APC11 acts in anaphase-promoting complex-dependent catabolic process [mutant phenotype: PMID 16481473]
- APC11 has ubiquitin protein ligase activity [direct assay: PMID 10888670]
- APC11 has zinc ion binding [automatically integrated combinatorial: PMID 30358795]
Other statements:
- APC11 (part of anaphase-promoting complex) [direct assay: PMID 9469814]